Pectin degradation in Pseudomonas fluorescens

Class: Glycan metabolism

Sub-pathway: 2-dehydro-3-deoxy-D-gluconate from pectin
Step 2 of 5: Pectate lyase, gene pel, UniProt Q59671, EC 4.2.2.2
  Eliminative cleavage of (1->4)-alpha-D-galacturonan to give oligosaccharides with 4-deoxy-alpha-D-galact-4-enuronosyl groups at their non-reducing ends.
  Cofactors: Ca(2+)
  Location: Secreted
  Function: Plays a role in bacterial invasion of plants.
